Organism: Homo sapiens

Steps, following the curated links (steps without a link are placed after those that make their inputs), forming a cycle whose starting point here is arbitrary:

Reaction 1: PI is phosphorylated to PI3P by PIK3C2A/3 at the early endosome membrane
At the early endosome membrane, phosphatidylinositol 3-kinase catalytic subunit type 3 (PIK3C3) aka VPS34 binds to phosphoinositide 3-kinase regulatory subunit 4 (PIK3R4). The PIK3C3:PIK3R4 complex and phosphatidylinositol-4-phosphate 3-kinase C2 domain-containing subunit alpha (PIK3C2A) phosphorylate phosphatidylinositol (PI) to phosphatidylinositol 3-phosphate (PI3P).
The following lists the above proteins with their corresponding literature references: PIK3C3:PIK3R4 complex (Panaretou et al. 1997, Volinia et al. 1995, Cao et al. 2007) and PIK3C2A (Arcaro et al. 2000, Domin et al. 2000).
ATP [cytosol] + PI [early endosome membrane] -> ADP [cytosol] + PI3P [early endosome membrane]
Catalysed by: PIK3C2A/3 [cytosol], 1-phosphatidylinositol-3-kinase activity (EC 2.7.1.137)
Where:
  PI = 1-phosphatidyl-1D-myo-inositol(1-)
  PI3P = 1-phosphatidyl-1D-myo-inositol 3-phosphate(3-)
  PIK3C2A/3 = any of PIK3C3:Mn2+:PIK3R4:Mn2+, PIK3C2A:Ca2+/Mg2+
  PIK3C3:Mn2+:PIK3R4:Mn2+ = complex of PIK3C3:Mn2+, PIK3R4:Mn2+
  PIK3C3:Mn2+ = complex of PIK3C3, Mn2+
  PIK3R4:Mn2+ = complex of PIK3R4, Mn2+
  PIK3C2A:Ca2+/Mg2+ = complex of Ca2+/Mg2+, PIK3C2A
  Ca2+/Mg2+ = any of Ca2+, Mg2+
Evidence (PubMed): 10766823, 7628435, 8999962, 17651088, 10805725
Followed by: step 10, step 2, step 4

Reaction 2: PI3P is phosphorylated to PI(3,5)P2 by PIKFYVE at the early endosome membrane
At the early endosome membrane, the PAS complex, consisting of FYVE finger-containing phosphoinositide kinase (PIKFYVE), yeast VAC14 homologue (VAC14), and polyphosphoinositide phosphatase aka SAC3 (FIG4), binds to the membrane via PIKFYVE's FYVE finger (Sbrissa et al. 2002, Cao et al. 2007). The PIKFYVE kinase component phosphorylates phosphatidylinositol 3-phosphate (PI3P) to phosphatidylinositol 3,5-bisphosphate PI(3,5)P2 (Sbrissa et al. 1999). The PAS complex is present in the cytosol and is recruited to the membrane (Sbrissa et al. 2007).
ATP [cytosol] + PI3P [early endosome membrane] -> ADP [cytosol] + PI(3,5)P2 [early endosome membrane]
Catalysed by: PIKFYVE:VAC14:FIG4 [early endosome membrane], 1-phosphatidylinositol-3-phosphate 5-kinase activity (active unit: PIKFYVE) (EC 2.7.1.150)
Where:
  PI(3,5)P2 = 1-phosphatidyl-1D-myo-inositol 3,5-bisphosphate(5-)
  PIKFYVE:VAC14:FIG4 = complex of PIKFYVE, FIG4, VAC14
Evidence (PubMed): 10419465, 17556371, 17651088, 11706043
Followed by: step 3, step 8
Leads on, in another pathway, to: PI(3,5)P2 transports from the early endosome membrane to the Golgi membrane

Reaction 3: PI(3,5)P2 is dephosphorylated to PI3P by FIG4 at the early endosome membrane
At the early endosome membrane, the PAS complex, consisting of FYVE finger-containing phosphoinositide kinase (PIKFYVE), yeast VAC14 homologue (VAC14), and polyphosphoinositide phosphatase aka SAC3 (FIG4), binds to the membrane via PIKFYVE's FYVE finger. The FIG4 phosphatase component dephosphorylates phosphatidylinositol 3,5-bisphosphate (PI(3,5)P2) to phosphatidylinositol 3-phosphate (PI3P) (Sbrissa et al. 2007, Sbrissa et al. 2008).
H2O [cytosol] + PI(3,5)P2 [early endosome membrane] -> Pi [cytosol] + PI3P [early endosome membrane]
Catalysed by: PIKFYVE:VAC14:FIG4 [early endosome membrane], phosphatidylinositol-3,5-bisphosphate 5-phosphatase activity (active unit: FIG4) (EC 3.1.3)
Evidence (PubMed): 17556371, 18950639
Followed by: step 10, step 2, step 4

Reaction 4: PI3P is dephosphorylated to PI by MTM proteins at the early endosome membrane
At the early endosome membrane, myotubularin (MTM1), myotubularin-related protein 2 (MTMR2), and myotubularin-related protein 4 (MTMR4) dephosphorylate phosphatidylinositol 3-phosphate (PI3P) to phosphatidylinositol (PI).
The following lists the above proteins with their corresponding literature references: MTM1 (Cao et al. 2007, Cao et al. 2008, Kim et al. 2002), MTMR2 (Cao et al. 2008, Kim et al. 2002), and MTMR4 (Lorenzo et al. 2006, Zhao et al. 2001).
H2O [cytosol] + PI3P [early endosome membrane] -> Pi [cytosol] + PI [early endosome membrane]
Catalysed by: MTM(2) [cytosol], phosphatidylinositol-3-phosphate phosphatase activity (EC 3.1.3.64)
Where:
  MTM(2) = any of MTM1, MTMR2, MTMR4
Evidence (PubMed): 16787938, 11733541, 17651088, 11302699, 18524850
Followed by: step 1, step 5

Reaction 5: PI is phosphorylated to PI4P by PI4K2A/B at the early endosome membrane
At the early endosome membrane, phosphatidylinositol 4-kinase type 2-alpha/beta (PI4K2A/B) (Balla et al. 2002) phosphorylates phosphatidylinositol (PI) to produce phosphatidylinositol 4-phosphate (PI4P).
ATP [cytosol] + PI [early endosome membrane] -> ADP [cytosol] + PI4P [early endosome membrane]
Catalysed by: PI4K2A/2B [cytosol], 1-phosphatidylinositol 4-kinase activity (EC 2.7.1.67)
Where:
  PI4P = 1-phosphatidyl-1D-myo-inositol 4-phosphate
  PI4K2A/2B = any of PI4K2A, PI4K2B
Evidence (PubMed): 11923287
Followed by: step 6

Reaction 6: PI4P is phosphorylated to PI(3,4)P2 by PIK3C2A at the early endosome membrane
At the early endosome membrane, phosphatidylinositol-4-phosphate 3-kinase C2 domain-containing subunit alpha (PIK3C2A) (Kraq et al. 2010, Arcaro et al. 2000) phosphorylates phosphatidylinositol 4-phosphate (PI4P) to phosphatidylinositol 3,4-bisphosphate (PI(3,4)P2).
PI4P [early endosome membrane] + ATP [cytosol] -> ADP [cytosol] + PI(3,4)P2 [early endosome membrane]
Catalysed by: PIK3C2A:Ca2+/Mg2+ [cytosol], 1-phosphatidylinositol-4-phosphate 3-kinase activity (EC 2.7.1.154)
Where:
  PI(3,4)P2 = 1-phosphatidyl-1D-myo-inositol 3,4-bisphosphate
Evidence (PubMed): 21081650, 10805725
Followed by: step 7

Reaction 7: PI(3,4)P2 is dephosphorylated to PI3P by INPP4A/B at the early endosome membrane
At the early endosome membrane, type I (INPP4A) (Norris et al. 1995, Ivetac et al. 2005) and type II inositol-3,4-bisphosphate 4-phosphatase (INPP4B) (Norris et al. 1997) colocalise with early and recycling endosomes through their C2 domains which bind to the phosphatidylinositol 3,4-bisphosphate (PI(3,4)P2) present in these membranes. It is here that phosphatidylinositol 3,4-bisphosphate (PI(3,4)P2) is dephosphorylated by INPP4A/B to phosphatidylinositol 3-phosphate (PI3P).
H2O [cytosol] + PI(3,4)P2 [early endosome membrane] -> Pi [cytosol] + PI3P [early endosome membrane]
Catalysed by: INPP4A/B [cytosol], phosphatidylinositol-3,4-bisphosphate 4-phosphatase activity (EC 3.1.3.66)
Where:
  INPP4A/B = any of INPP4A, INPP4B
Evidence (PubMed): 7608176, 15716355, 9295334
Follows, from another pathway: PI(3,4)P2 is transported from the plasma membrane to the early endosome membrane
Followed by: step 10, step 2, step 4

Reaction 8: PI(3,5)P2 is dephosphorylated to PI5P by MTM proteins at the early endosome membrane
At the early endosome membrane, myotubularin (MTM1), myotubularin-related protein 2 (MTMR2) and myotubularin-related protein 4 (MTMR4) dephosphorylate phosphatidylinositol 3,5-bisphosphate (PI(3,5)P2) to phosphatidylinositol 5-phosphate (PI5P).
The following lists the above proteins with their corresponding literature references: MTM1 (Cao et al. 2007, Cao et al. 2008), MTMR2 (Cao et al. 2008), and MTMR4 (Lorenzo et al. 2006).
H2O [cytosol] + PI(3,5)P2 [early endosome membrane] -> PI5P [early endosome membrane] + Pi [cytosol]
Catalysed by: MTM(2) [cytosol], phosphatidylinositol-3,5-bisphosphate 3-phosphatase activity (EC 3.1.3.95)
Where:
  PI5P = 1-phosphatidyl-1D-myo-inositol 5-phosphate(3-)
Evidence (PubMed): 16787938, 17651088, 18524850

Reaction 9: MTMR12 binds MTM1
MTM1 forms a complex with MTMR12 (3 PAP), an enzymatically inactive myotubularin family member. MTMR12 promotes MTM1 recruitment to cytosolic vesicular structures, presumably early or late endosomes. Complex formation stabilizes both MTM1 and MTMR12 proteins (Caldwell et al. 1991, Nandurkar et al. 2003, Gupta et al. 2013).
MTM1 + MTMR12 -> MTM1:MTMR12
Takes place in: cytosol
Catalysed by: MTMR12, phosphatase activator activity (active unit: MTMR12)
Where:
  MTM1:MTMR12 = complex of MTM1, MTMR12
Evidence (PubMed): 23818870, 1655747, 12847286
Followed by: step 10

Reaction 10: PI3P is dephosphorylated to PI by MTM1:MTMR12
Binding of MTMR12 to MTM1 enhances phosphatidylinositol-3-phosphatase activity of MTM1 at cytosolic vesicular structures, presumably early or late endosomes (Caldwell et al. 1991, Nandurkar et al. 2003, Gupta et al. 2013).
H2O [cytosol] + PI3P [early endosome membrane] -> Pi [cytosol] + PI [early endosome membrane]
Catalysed by: MTM1:MTMR12 [cytosol], phosphatidylinositol-3-phosphate phosphatase activity (active unit: MTM1) (EC 3.1.3.64)
Evidence (PubMed): 23818870, 1655747, 12847286

Reaction 11: MTMR12 binds MTMR2
MTMR2 forms a complex with MTMR12, an enzymatically inactive myotubularin family member. The consequences of this interaction on enzymatic activity and localization of MTMR2 have not been examined (Nandurkar et al. 2003).
MTMR12 + MTMR2 -> MTMR2:MTMR12
Takes place in: cytosol
Where:
  MTMR2:MTMR12 = complex of MTMR12, MTMR2
Evidence (PubMed): 12847286

Reaction 12: PI(4,5)P2, PI(3,4)P2 and PI(3,4,5)P3 are dephosphorylated to PI5P, PI3P and PI(3,4)P by INPP5F at the endosome membrane
Characterization of human INPP5F (SAC2) identified that it is a 4-phosphatase with highest activity against PI(4,5)P2, PI(3,4)P2, and PI(3,4,5)P3, generating PI(5)P, PI(3)P and PI(3,5)P2 respectively (Nakatsu et al. 2015, Hsu et al. 2015). Inpp5f -/- mice have elevated level of PIP3 and exhibit accentuated cardiac hypertrophy as measured by heart size, myocyte size and gene expression (Zhu et al. 2009).
PI(4,5)P2, PI(3,4)P2, PI(3,4,5)P3 [early endosome membrane] + H2O [cytosol] -> PI5P, PI3P, PI(3,5)P2 [early endosome membrane] + Pi [cytosol]
Catalysed by: INPP5F [early endosome membrane], phosphatidylinositol phosphate 4-phosphatase activity
Where:
  PI(4,5)P2, PI(3,4)P2, PI(3,4,5)P3 = any of PI(4,5)P2, PI(3,4)P2, PIP3
  PI(4,5)P2 = 1-phosphatidyl-1D-myo-inositol 4,5-bisphosphate(5-)
  PIP3 = 1-phosphatidyl-1D-myo-inositol 3,4,5-trisphosphate(7-)
  PI5P, PI3P, PI(3,5)P2 = any of PI5P, PI3P, PI(3,5)P2
Evidence (PubMed): 25869668, 25869669, 19875726
Follows, from another pathway: PTEN dephosphorylates PIP3; PI4P is phosphorylated to PI(4,5)P2 by PIP5K1A-C at the plasma membrane; PI5P is phosphorylated to PI(4,5)P2 by PIP4K2 dimers at the plasma membrane

Reaction 13: MTMR2 binds MTMR10
Based on a high throughput study of human interactome in HeLa cells, MTMR2 forms a complex with MTMR10, an enzymatically inactive myotubularin family member. The function of this complex has not been examined (Hein et al. 2015).
MTMR10 + MTMR2 -> MTMR2:MTMR10
Takes place in: cytosol
Where:
  MTMR2:MTMR10 = complex of MTMR10, MTMR2
Evidence (PubMed): 26496610

Participating genes (16): FIG4, INPP4A, INPP4B, INPP5F, MTM1, MTMR10, MTMR12, MTMR2, MTMR4, PI4K2A, PI4K2B, PIK3C2A, PIK3C3, PIK3R4, PIKFYVE, VAC14

Pathway: Synthesis of PIPs at the early endosome membrane
Reactome R-HSA-1660516; GO: phosphatidylinositol biosynthetic process (GO:0006661)

Part of: PI Metabolism

At the early endosome membrane, phosphatidylinositol 3,5-bisphosphate (PI(3,5)P2) is generated in two steps from phosphatidylinositol 3,4-bisphosphate PI(3,4)P2 by the action of various kinases and phosphatases (Sbrissa et al. 2007, Sbrissa et al. 2008, Cao et al. 2007, Cao et al. 2008, Arcaro et al. 2000, Kim et al. 2002).
Evidence (PubMed): 18950639, 17556371, 11733541, 17651088, 10805725, 18524850